MNXR164952: reaction in the MetaNetX namespace

Reaction: a [histone H3] N6-methyl-L-lysine-36 (MNXM1089743) + S-adenosyl-L-methionine (MNXM1363767) = a [histone H3] N6,N6-dimethyl-L-lysine-36 (MNXM1089744) + S-adenosyl-L-homocysteine (MNXM1102167) + H(+) (MNXM1)
Mass and charge balanced.
Compounds:
- a [histone H3] N6-methyl-L-lysine-36 (MNXM1089743; metacycM:Histone-H3-K36m1), C7H15N2O*2, charge 1, SMILES [*]N[C@@H](CCCC[NH2+]C)C([*])=O
- S-adenosyl-L-methionine (MNXM1363767; chebi:59789), C15H23N6O5S, charge 1, SMILES C[S+](CC[C@H]([NH3+])C(=O)[O-])C[C@H]1O[C@@H](N2C=NC3=C2N=CN=C3N)[C@H](O)[C@@H]1O
- a [histone H3] N6,N6-dimethyl-L-lysine-36 (MNXM1089744; metacycM:Histone-H3-K36m2), C8H17N2O*2, charge 1, SMILES [*]N[C@@H](CCCC[NH+](C)C)C([*])=O
- S-adenosyl-L-homocysteine (MNXM1102167; chebi:57856), C14H20N6O5S, charge 0, SMILES NC1=NC=NC2=C1N=CN2[C@@H]1O[C@H](CSCC[C@H]([NH3+])C(=O)[O-])[C@@H](O)[C@H]1O
- H(+) (MNXM1; mnx:PROTON), H, charge 1, SMILES [H+]

The same reaction in each source database:
- MetaCyc RXN-20607: S-adenosyl-L-methionine + a [histone H3] N6-methyl-L-lysine-36 => S-adenosyl-L-homocysteine + a [histone H3] N6,N6-dimethyl-L-lysine-36 + H+
